Organism: Saccharomyces cerevisiae S288C
Source: YHTP2008, clusters from affinity purification and mass spectrometry

Subunits:
- BAT1
- BAT2

Complex: High-throughput cluster 398